ECHDC1: innate immunity interactions
Curated in InnateDB. Organism: Homo sapiens.

- APP physically associates with ECHDC1 (physical association). protein array, PMID 21832049